Serine palmitoyltransferase 1 (gene SPTLC1, UniProt O15269, HMDBP00886, locus 9q22.2); also called LCB 1, Long chain base biosynthesis protein 1, SPT 1, SPT1, Serine-palmitoyl-CoA transferase 1

Organism: Homo sapiens
Type: enzyme
EC: 2.3.1.50
Location: Endoplasmic reticulum membrane; Single-pass membrane protein
General function: Involved in transferase activity, transferring nitrogenous groups
Specific function: Serine palmitoyltransferase (SPT). The heterodimer formed with SPTLC2 or SPTLC3 constitutes the catalytic core. The composition of the serine palmitoyltransferase (SPT) complex determines the substrate preference. The SPTLC1-SPTLC2-SPTSSA complex shows a strong preference for C16-CoA substrate, while the SPTLC1-SPTLC3-SPTSSA isozyme uses both C14-CoA and C16-CoA as substrates, with a slight preference for C14-CoA. The SPTLC1-SPTLC2-SPTSSB complex shows a strong preference for C18-CoA substrate, while the SPTLC1-SPTLC3-SPTSSB isozyme displays an ability to use a broader range of acyl-CoAs, without apparent preference.
Domains: Aminotran_1_2 (PF00155)

Reactions:
reaction R01281 (experimental data)

Associated metabolites:
Pyridoxal 5'-phosphate; L-Serine (PMID 17559874); Palmityl-CoA; 3-Dehydrosphinganine; Coenzyme A; Carbon dioxide; Squalene; alpha-Tocopherol

Pathways:
Fabry disease (SMP00525); Gaucher Disease (SMP00349); Globoid Cell Leukodystrophy (SMP00348); Krabbe disease (SMP00526); Metachromatic Leukodystrophy (MLD) (SMP00347); sphingolipid metabolism; Starch and sucrose metabolism (map00500)

Gene Ontology:
Biological process: phospholipid metabolic process; sphingosine biosynthetic process; small molecule metabolic process; sphingolipid biosynthetic process; sphingomyelin biosynthetic process; sphinganine biosynthetic process
Cellular component: integral to membrane; SPOTS complex
Function: binding; catalytic activity; transferase activity; transferase activity, transferring nitrogenous groups; cofactor binding; pyridoxal phosphate binding
Molecular function: pyridoxal phosphate binding; serine C-palmitoyltransferase activity
Process: metabolic process; biosynthetic process

References:
PMID 14702039, PMID 15164053, PMID 16959974, PMID 9363775, PMID 11242114, PMID 17023427, PMID 19416851, PMID 20182505, PMID 15037712, PMID 17060578